ivabradine
Type: synthetic organic, approved drug

Targets:
- HCN1 [HCN1] (channel blocker, antagonist, non-selective; pIC50 5.7; human; PMID 16387796)
- HCN1 [Hcn1] (channel blocker, antagonist; pIC50 6.0; mouse; PMID 16484306)
- HCN2 [Hcn2] (channel blocker, antagonist, non-selective; pIC50 5.6; mouse; PMID 16387796)
- HCN3 [HCN3] (channel blocker, antagonist, non-selective; pIC50 5.7; human; PMID 16387796)
- HCN4 [HCN4] (channel blocker, antagonist, non-selective; pIC50 5.7; human; PMID 16387796)